Adenosylcobalamin biosynthesis in Streptomyces avermitilis (strain ATCC 31267 / DSM 46492 / JCM 5070 / NBRC 14893 / NCIMB 12804 / NRRL 8165 / MA-4680)

Class: Cofactor biosynthesis

Member: Cobyric acid synthase, gene cobQ (SAV_6416), UniProt Q829J5
  Function: Catalyzes amidations at positions B, D, E, and G on adenosylcobyrinic A,C-diamide. NH(2) groups are provided by glutamine, and one molecule of ATP is hydrogenolyzed for each amidation.
  Evidence for the pathway: by sequence model
